tot (ZFIN:ZDB-GENE-120511-2)
Organism: Danio rerio
Type: Gene Ontology causal activity model

Annotated activities:
- ZDB-GENE-120511-2 acts causally upstream of or within regulation of collateral sprouting in absence of injury [mutant phenotype: PMID 23349787]